TRIPEPTIDES (cpd28237) in ModelSEED biochemistry

formula C6H8N3O4R3, charge 0; SMILES *[C@H]([NH3+])C(=O)N[C@@H](*)C(=O)N[C@@H](*)C(=O)[O-]

Synonyms: L-amino acid tripeptide zwitterion; L-amino acid tripeptide zwitterions; a tripeptide; amino acid tripeptide zwitterion; amino acid tripeptide zwitterions; an L-amino acid tripeptide

MetaCyc TRIPEPTIDES; ChEBI 155837

Formed in:
- H2O + POLYPEPTIDE <=> Peptides + TRIPEPTIDES (rxn18051, EC 3.4.14.10)
- 4 H2O + PqqA-Proteins-with-linked-Glu-Tyr <=> 2-amino-4-[5-(2-amino-2-carboxylatoethyl)-2-hydroxyphenyl]pentanedioate + PqqA-Cleaved-C-terminus + PqqA-Cleaved-N-terminus + TRIPEPTIDES (rxn21462)
- H+ [outside] + TRIPEPTIDES [outside] <=> H+ [inside] + TRIPEPTIDES [inside] (rxn29136)
- H2O + Tripeptidyl-Peptidase-II-Substrates <=> H+ + TRIPEPTIDES + Peptides-holder (rxn42490, EC 3.4.14.10)
- H2O + Tripeptidyl-Peptidase-I-Substrates <=> H+ + TRIPEPTIDES + Peptides-holder (rxn42690, EC 3.4.14.9)
- H2O + Farnesylated-CAAX-proteins <=> PROTEIN-C-TERMINAL-S-ETC-CYSTEINE + TRIPEPTIDES (rxn45633, EC 3.4.24.84)
Consumed in:
- H2O + TRIPEPTIDES <=> Amino-Acids-20 + DIPEPTIDES (rxn18035, EC 3.4.11.4)